Ortholog: sarcosine reductase complex component B subunit alpha
KEGG ortholog K21583
Symbol: grdG
EC: 1.21.4.3

[Functional classification]
  KEGG Orthology (KO) > Not Included in Pathway or Brite > Unclassified: metabolism > Enzymes with EC numbers
  Enzymes > 1. Oxidoreductases > 1.21  Catalysing the reaction X-H + Y-H = X-Y > 1.21.4  With a disulfide as acceptor > 1.21.4.3  sarcosine reductase

[Cross-references]
  GO: 0033794
